UDP-glucuronosyltransferase 1-1

Organism: Homo sapiens

Subunits:
DnaJ homolog subfamily B member 11 (DNAJB11, UniProt Q9UBS4)
HSP90B1 protein (HSP90B1 , UniProt Q96GW1)
Endoplasmic reticulum chaperone BiP (HSPA5, UniProt P11021), EC 3.6.4.10. Endoplasmic reticulum chaperone that plays a key role in protein folding and quality control in the endoplasmic reticulum lumen (PubMed:2294010, PubMed:23769672, PubMed:23990668, PubMed:28332555). Involved in the correct folding of proteins and degradation of misfolded proteins via its interaction with DNAJC10/ERdj5, probably to facilitate the release of DNAJC10/ERdj5 from its substrate (By similarity). Acts as a key repressor of the ERN1/IRE1-mediated unfolded protein response (UPR) (PubMed:1550958, PubMed:19538957). In the unstressed endoplasmic reticulum, recruited by DNAJB9/ERdj4 to the luminal region of ERN1/IRE1, leading to disrupt the dimerization of ERN1/IRE1, thereby inactivating ERN1/IRE1 (By similarity). Accumulation of misfolded protein in the endoplasmic reticulum causes release of HSPA5/BiP from ERN1/IRE1, allowing homodimerization and subsequent activation of ERN1/IRE1 (By similarity).
HYOU1 protein (HYOU1 , UniProt Q6IN67)
Protein disulfide-isomerase A2 (PDIA2, UniProt Q13087), EC 5.3.4.1
Protein disulfide-isomerase A4 (PDIA4, UniProt P13667), EC 5.3.4.1
Protein disulfide-isomerase A6 (PDIA6, UniProt Q15084), EC 5.3.4.1
Peptidyl-prolyl cis-trans isomerase B (PPIB, UniProt P23284), EC 5.2.1.8. PPIases accelerate the folding of proteins. It catalyzes the cis-trans isomerization of proline imidic peptide bonds in oligopeptides
Stromal cell-derived factor 2-like protein 1 (SDF2L1, UniProt Q9HCN8)
UDP-glucuronosyltransferase 1-1 (UGT1A1, UniProt P22309), EC 2.4.1.17. UDPGT is of major importance in the conjugation and subsequent elimination of potentially toxic xenobiotics and endogenous compounds. This isoform glucuronidates bilirubin IX-alpha to form both the IX-alpha-C8 and IX-alpha-C12 monoconjugates and diconjugate. Is also able to catalyze the glucuronidation of 17beta-estradiol, 17alpha-ethinylestradiol, 1-hydroxypyrene, 4-methylumbelliferone, 1-naphthol, paranitrophenol, scopoletin, and umbelliferone.
Endoplasmic reticulum resident protein 29 (ERP29, UniProt P30040)

Reactions catalysed:
Etoposide + Uridine diphosphate glucuronic acid => Etoposide glucuronide + Uridine 5'-diphosphate